Reaction: ferruginol + Reduced flavin + O2 = Flavin + 11-hydroxyferruginol + H2O
Not balanced or not checked.
Compounds:
- ferruginol (MNXM53319; chebi:78274), C20H30O, charge 0, SMILES CC(C)C1=C(O)C=C2C(=C1)CC[C@H]1C(C)(C)CCC[C@]21C
- Reduced flavin (MNXM728242; seedM:cpd21035), C12H11N4O2*, charge 0, SMILES [*]N1C2=CC(C)=C(C)C=C2NC2C(=O)NC(=O)N=C21
- O2 (MNXM735438; chebi:15379), O2, charge 0, SMILES O=O
- Flavin (MNXM729101; seedM:cpd11630), C12H9N4O2*, charge 0, SMILES [*]N1C2=CC(C)=C(C)C=C2N=C2C(=O)NC(=O)N=C21
- 11-hydroxyferruginol (MNXM745645; chebi:138942), C20H30O2, charge 0, SMILES CC(C)C1=C(O)C(O)=C2C(=C1)CC[C@H]1C(C)(C)CCC[C@]21C
- H2O (WATER; mnx:WATER), H2O, charge 0, SMILES [H]O[H]

The same reaction in each source database:
- ModelSEED: O2 + Ferruginol + Reduced flavin = H2O + H+ + Flavin + 11-hydroxyferruginol

Names: ferruginol monooxygenase
EC numbers: 1.14.14.60 (ferruginol monooxygenase)
Source identifiers: ModelSEED rxn43290
MetaNetX MNXR185064
